Data on one enzyme class from the literature (BRENDA) (part 6 of 6)
Natural substrates and products in Photobacterium leiognathi JT-SHIZ-145: CMP-N-acetylneuraminate + beta-D-galactosyl-(1->4)-N-acetyl-beta-D-glucosamine -> CMP + alpha-N-acetylneuraminyl-(2->6)-beta-D-galactosyl-(1->4)-N-acetyl-beta-D-glucosamine [Kang 2015]
Substrates and products in Photobacterium leiognathi JT-SHIZ-145: CMP-N-acetylneuraminate + lactose -> CMP + 6'-sialyllactose [Yamamoto 2007]; CMP-N-acetylneuraminate + AA-labeled 6'-sialyllactose -> ? [Kang 2015]; CMP-N-acetylneuraminate + AA-labeled G2 glycan -> ? [Kang 2015]; CMP-N-acetylneuraminate + asialofetuin -> ? [Kang 2015]
Expression in Canis lupus familiaris: enzyme activity has little variation in dogs with metastatic tumors [Paltrinieri 2012]
Source tissue in Canis lupus familiaris: mammary gland [Paltrinieri 2012]; serum [Paltrinieri 2012]
Localisation in Anopheles gambiae: Golgi membrane (the enzyme is a Golgi type II transmembrane glycosyltransferase) [Harduin-Lepers 2005]
Subunits in Anopheles gambiae: the enzymes contain four conserved peptide motifs: L/large, S/small, motif III, and motif VS/very small [Harduin-Lepers 2005]
Cloning in Anopheles gambiae: DNA and amino acid sequence analysis, detailed phylogenetic analysis of the ST6GalNAc family and the four subfamilies, sialyltransferases show a common genetic origin, by successive duplications of an ancestral gene, followed by divergent evolution, overview [Harduin-Lepers 2005]
Localisation in Danio rerio: Golgi membrane (the enzyme is a Golgi type II transmembrane glycosyltransferase) [Harduin-Lepers 2005]
Subunits in Danio rerio: the enzymes contain four conserved peptide motifs: L/large, S/small, motif III, and motif VS/very small [Harduin-Lepers 2005]
Cloning in Danio rerio: DNA and amino acid sequence analysis, detailed phylogenetic analysis of the ST6GalNAc family and the four subfamilies, sialyltransferases show a common genetic origin, by successive duplications of an ancestral gene, followed by divergent evolution, overview [Harduin-Lepers 2005]
Localisation in Drosophila melanogaster: Golgi membrane (the enzyme is a Golgi type II transmembrane glycosyltransferase) [Harduin-Lepers 2005]
Subunits in Drosophila melanogaster: the enzymes contain four conserved peptide motifs: L/large, S/small, motif III, and motif VS/very small [Harduin-Lepers 2005]
Cloning in Drosophila melanogaster: DNA and amino acid sequence analysis, detailed phylogenetic analysis of the ST6GalNAc family and the four subfamilies, sialyltransferases show a common genetic origin, by successive duplications of an ancestral gene, followed by divergent evolution, overview [Harduin-Lepers 2005]
Localisation in Drosophila pseudoobscura: Golgi membrane (the enzyme is a Golgi type II transmembrane glycosyltransferase) [Harduin-Lepers 2005]
Subunits in Drosophila pseudoobscura: the enzymes contain four conserved peptide motifs: L/large, S/small, motif III, and motif VS/very small [Harduin-Lepers 2005]
Cloning in Drosophila pseudoobscura: DNA and amino acid sequence analysis, detailed phylogenetic analysis of the ST6GalNAc family and the four subfamilies, sialyltransferases show a common genetic origin, by successive duplications of an ancestral gene, followed by divergent evolution, overview [Harduin-Lepers 2005]
Localisation in Drosophila yakuba: Golgi membrane (the enzyme is a Golgi type II transmembrane glycosyltransferase) [Harduin-Lepers 2005]
Subunits in Drosophila yakuba: the enzymes contain four conserved peptide motifs: L/large, S/small, motif III, and motif VS/very small [Harduin-Lepers 2005]
Cloning in Drosophila yakuba: DNA and amino acid sequence analysis, detailed phylogenetic analysis of the ST6GalNAc family and the four subfamilies, sialyltransferases show a common genetic origin, by successive duplications of an ancestral gene, followed by divergent evolution, overview [Harduin-Lepers 2005]
Localisation in Gallus gallus: Golgi membrane (the enzyme is a Golgi type II transmembrane glycosyltransferase) [Harduin-Lepers 2005]
Subunits in Gallus gallus: the enzymes contain four conserved peptide motifs: L/large, S/small, motif III, and motif VS/very small [Harduin-Lepers 2005]
Cloning in Gallus gallus: DNA and amino acid sequence analysis, detailed phylogenetic analysis of the ST6GalNAc family and the four subfamilies, sialyltransferases show a common genetic origin, by successive duplications of an ancestral gene, followed by divergent evolution, overview [Harduin-Lepers 2005]
Localisation in Oryzias latipes: Golgi membrane (the enzyme is a Golgi type II transmembrane glycosyltransferase) [Harduin-Lepers 2005]
Subunits in Oryzias latipes: the enzymes contain four conserved peptide motifs: L/large, S/small, motif III, and motif VS/very small [Harduin-Lepers 2005]
Cloning in Oryzias latipes: DNA and amino acid sequence analysis, detailed phylogenetic analysis of the ST6GalNAc family and the four subfamilies, sialyltransferases show a common genetic origin, by successive duplications of an ancestral gene, followed by divergent evolution, overview [Harduin-Lepers 2005]
Localisation in Pan troglodytes: Golgi membrane (the enzyme is a Golgi type II transmembrane glycosyltransferase) [Harduin-Lepers 2005]
Subunits in Pan troglodytes: the enzymes contain four conserved peptide motifs: L/large, S/small, motif III, and motif VS/very small [Harduin-Lepers 2005]
Cloning in Pan troglodytes: DNA and amino acid sequence analysis, detailed phylogenetic analysis of the ST6GalNAc family and the four subfamilies, sialyltransferases show a common genetic origin, by successive duplications of an ancestral gene, followed by divergent evolution, overview [Harduin-Lepers 2005]
Localisation in Takifugu rubripes: Golgi membrane (the enzyme is a Golgi type II transmembrane glycosyltransferase) [Harduin-Lepers 2005]
Subunits in Takifugu rubripes: the enzymes contain four conserved peptide motifs: L/large, S/small, motif III, and motif VS/very small [Harduin-Lepers 2005]
Cloning in Takifugu rubripes: DNA and amino acid sequence analysis, detailed phylogenetic analysis of the ST6GalNAc family and the four subfamilies, sialyltransferases show a common genetic origin, by successive duplications of an ancestral gene, followed by divergent evolution, overview [Harduin-Lepers 2005]
Localisation in Xenopus tropicalis: Golgi membrane (the enzyme is a Golgi type II transmembrane glycosyltransferase) [Harduin-Lepers 2005]
Subunits in Xenopus tropicalis: the enzymes contain four conserved peptide motifs: L/large, S/small, motif III, and motif VS/very small [Harduin-Lepers 2005]
Cloning in Xenopus tropicalis: DNA and amino acid sequence analysis, detailed phylogenetic analysis of the ST6GalNAc family and the four subfamilies, sialyltransferases show a common genetic origin, by successive duplications of an ancestral gene, followed by divergent evolution, overview [Harduin-Lepers 2005]
Substrates and products in Photobacterium leiognathi JT-SHIZ-119: CMP-Neu5Ac + lactose -> CMP + Neu5Acalpha(2-6)Lac (alpha2,6-sialyltransferase activity) [Mine 2010]; CMP-Neu5Ac + methyl-beta-D-galactopyranoside -> CMP + Neu5Acalpha(2-6)Gal-alpha-methyl (alpha2,6-sialyltransferase activity) [Mine 2010]; CMP-Neu5Ac + N-acetyllactosamine -> CMP + Neu5Acalpha(2-6)LacNAc (alpha2,6-sialyltransferase activity) [Mine 2010]; neuraminidase activity is specific for the Neu5Acalpha2,6Gal linkage [Mine 2010]
Substrates and products in Helicobacter cetorum MIT 00-7128: CMP-N-acetyl-beta-neuraminate + asialo-alpha-1-antitrypsin -> CMP + ? [Janesch 2019]; CMP-N-acetyl-beta-neuraminate + asialofetuin -> CMP + ? [Janesch 2019]; CMP-N-acetyl-beta-neuraminate + human butyrylcholinesterase -> CMP + ? [Janesch 2019]; CMP-N-acetyl-beta-neuraminate + N-acetyl-D-lactosamine -> ? [Janesch 2019]
Substrates and products in Helicobacter acinonychis ATCC 51104: CMP-N-acetylneuraminate + beta-D-galactosyl-1,4-N-acetyl-beta-D-glucosamine -> CMP + alpha-N-acetylneuraminyl-2,6-beta-D-galactosyl-1,4-N-acetyl-beta-D-glucosamine (highest activity) [Schur 2012]; no activity with Gal-beta1,3-GlcNAc, T-antigen Gal-beta1,3-GalNAc-alpha, and NeuAc-alpha2,3-Gal-beta1,4-Glc [Schur 2012]

Enzyme: EC 2.4.3.1: beta-galactoside alpha-(2,6)-sialyltransferase.
Protein in Photobacterium leiognathi JT-SHIZ-145: JT-SHIZ-145 [Yamamoto 2007]; plst6 (A8R0T5) [Kang 2015]
Protein in Canis lupus familiaris: studied in [Paltrinieri 2012]
Names used in Canis lupus familiaris: alpha2,6 sialyltransferase [Paltrinieri 2012]; beta-galactoside-alpha2,6 sialyltransferase [Paltrinieri 2012]; ST-alpha2,6 [Paltrinieri 2012]
Protein in Anopheles gambiae: ST6Gal (Q683N9) (fragment) [Harduin-Lepers 2005]
Names used in Anopheles gambiae: ST6Gal I-IV subfamilies of the sialyltransferase family ST6Gal [Harduin-Lepers 2005]; ST6Gal [Harduin-Lepers 2005]
Protein in Danio rerio: st6gal1 (Q6KB61), st6gal2 (Q701R2) (st6gal1 (Q6KB61): ST6GAL1; st6gal2 (Q701R2): ST6GAL2, fragment) [Harduin-Lepers 2005]
Names used in Danio rerio: ST6Gal I-IV subfamilies of the sialyltransferase family ST6Gal [Harduin-Lepers 2005]; ST6Gal [Harduin-Lepers 2005]
Protein in Drosophila melanogaster: SiaT (Q9GU23) [Harduin-Lepers 2005]
Names used in Drosophila melanogaster: ST6Gal I-IV subfamilies of the sialyltransferase family ST6Gal [Harduin-Lepers 2005]; ST6Gal [Harduin-Lepers 2005]
Protein in Drosophila pseudoobscura: ST6Gal (Q683P0) [Harduin-Lepers 2005]
Names used in Drosophila pseudoobscura: ST6Gal I-IV subfamilies of the sialyltransferase family ST6Gal [Harduin-Lepers 2005]; ST6Gal [Harduin-Lepers 2005]
Protein in Drosophila yakuba: ST6Gal (Q683P1) [Harduin-Lepers 2005]
Names used in Drosophila yakuba: ST6Gal I-IV subfamilies of the sialyltransferase family ST6Gal [Harduin-Lepers 2005]; ST6Gal [Harduin-Lepers 2005]
Protein in Gallus gallus: ST6GAL2 (Q701R0), ST6GAL1 (Q92182) (ST6GAL2 (Q701R0): ST6GAL2, fragment; ST6GAL1 (Q92182): ST6GAL1) [Harduin-Lepers 2005]
Names used in Gallus gallus: ST6Gal I-IV subfamilies of the sialyltransferase family ST6Gal [Harduin-Lepers 2005]; ST6Gal [Harduin-Lepers 2005]
Protein in Oryzias latipes: st6gal2 (Q5K027), siat1 (Q5K028) (st6gal2 (Q5K027): ST6GAL2; medaka fish, Japanese ricefish; siat1 (Q5K028): ST6GAL1; medaka fish, Japanese ricefish) [Harduin-Lepers 2005]
Names used in Oryzias latipes: ST6Gal I-IV subfamilies of the sialyltransferase family ST6Gal [Harduin-Lepers 2005]; ST6Gal [Harduin-Lepers 2005]
Protein in Pan troglodytes: ST6GAL2 (Q701R4), ST6GAL1 (Q701R5) (ST6GAL2 (Q701R4): ST6GAL2, fragment; chimpanzee; ST6GAL1 (Q701R5): ST6GAL1, fragment; chimpanzee) [Harduin-Lepers 2005]
Names used in Pan troglodytes: ST6Gal I-IV subfamilies of the sialyltransferase family ST6Gal [Harduin-Lepers 2005]; ST6Gal [Harduin-Lepers 2005]
Protein in Takifugu rubripes: st6gal2 (Q5QQ37), siat1 (Q6KB62) (st6gal2 (Q5QQ37): ST6GAL2, fragment; i.e. Takifugu rubripes, Japanese pufferfish; siat1 (Q6KB62): ST6GAL1; i.e. Takifugu rubripes, Japanese pufferfish) [Harduin-Lepers 2005]
Names used in Takifugu rubripes: ST6Gal I-IV subfamilies of the sialyltransferase family ST6Gal [Harduin-Lepers 2005]; ST6Gal [Harduin-Lepers 2005]
Protein in Xenopus tropicalis: st6gal2 (Q701R1) (ST6GAL2, fragment; i.e. Silurana tropicalis, western clawed frog) [Harduin-Lepers 2005]
Names used in Xenopus tropicalis: ST6Gal I-IV subfamilies of the sialyltransferase family ST6Gal [Harduin-Lepers 2005]; ST6Gal [Harduin-Lepers 2005]
Protein in Photobacterium leiognathi JT-SHIZ-119: studied in [Mine 2010]
Protein in Helicobacter cetorum MIT 00-7128: studied in [Janesch 2019]
Protein in Helicobacter acinonychis ATCC 51104: cst (Q17WF8) [Schur 2012]

References:
[Harduin-Lepers 2005] Harduin-Lepers, A.; Mollicone, R.; Delannoy, P.; Oriol, R. The animal sialyltransferases and sialyltransferase-related genes: a phylogenetic approach (2005), Glycobiology, 15, 805-817.
[Yamamoto 2007] Yamamoto, T.; Hamada, Y.; Ichikawa, M.; Kajiwara, H.; Mine, T.; Tsukamoto, H.; Takakura, Y. A beta-galactoside alpha2,6-sialyltransferase produced by a marine bacterium, Photobacterium leiognathi JT-SHIZ-145, is active at pH 8 (2007), Glycobiology, 17, 1167-1174.
[Mine 2010] Mine, T.; Katayama, S.; Kajiwara, H.; Tsunashima, M.; Tsukamoto, H.; Takakura, Y.; Yamamoto, T. An alpha2,6-sialyltransferase cloned from Photobacterium leiognathi strain JT-SHIZ-119 shows both sialyltransferase and neuraminidase activity (2010), Glycobiology, 20, 158-165.
[Schur 2012] Schur, M.J.; Lameignere, E.; Strynadka, N.C.; Wakarchuk, W.W. Characterization of alpha2,3- and alpha2,6-sialyltransferases from Helicobacter acinonychis (2012), Glycobiology, 22, 997-1006.
[Paltrinieri 2012] Paltrinieri, S.; Rossi, G.; Meregalli, A.; Stefanello, D.; Pecile, A.; Moretti, P.; Rondena, M. Sialic acid and sialyltransferase activity in serum and tissues of dogs with mammary tumors (2012), Vet. Pathol., 49, 669-681.
[Kang 2015] Kang, J.Y.; Lim, S.J.; Kwon, O.; Lee, S.G.; Kim, H.H.; Oh, D.B. Enhanced bacterial alpha(2,6)-sialyltransferase reaction through an inhibition of its inherent sialidase activity by dephosphorylation of cytidine-5'-monophosphate (2015), PLoS ONE, 10, e0133739.
[Janesch 2019] Janesch, B.; Saxena, H.; Sim, L.; Wakarchuk, W.W. Comparison of alpha2,6-sialyltransferases for sialylation of therapeutic proteins (2019), Glycobiology, 29, 735-747 .